Organism: Mus musculus

Receptors in cell-cell communication lists:
1. Bmpr1a (Bone morphogenetic protein receptor type-1A): listed by Baccin 2020, Cain 2020, CellTalkDB, ConnectomeDB2025, LIANA mouse consensus, NicheNet v1, OmniPath ligrecextra, Skelly 2018; inferred from the human pair; Cytokine; secreted ligand; curators' verdict: not expressed; PMID 15621726, 12419820, 2419820
2. Bmpr1b (Bone morphogenetic protein receptor type-1B): listed by Baccin 2020, Cain 2020, CellTalkDB, ConnectomeDB2025, NicheNet v1, OmniPath ligrecextra, Skelly 2018, Yuzwa 2016; inferred from the human pair; stimulation; Cytokine; secreted ligand; curators' verdict: not expressed; PMID 23382188, 23782946, 12419820, 22294741, 12044914, 15621726
3. Bmpr2 (Bone morphogenetic protein receptor type-2): listed by Baccin 2020, Cain 2020, CellTalkDB, ConnectomeDB2025, Ding 2016, NicheNet v1, OmniPath ligrecextra, Skelly 2018; inferred from the human pair; stimulation; Cytokine; secreted ligand; curators' verdict: not expressed; PMID 18633140, 22294741, 12419820, 35643319, 16446785, 23331499, 15621726
4. Acvr2a (Activin receptor type-2A): listed by Baccin 2020, Cain 2020, ConnectomeDB2025, LIANA mouse consensus, NicheNet v1, OmniPath ligrecextra, Skelly 2018; inferred from the human pair; Cytokine; secreted ligand; curators' verdict: not expressed; PMID 12419820, 2419820, 27252362, 26198319
5. Acvr1 (Activin receptor type-1): listed by Cain 2020, ConnectomeDB2025, Ding 2016, NicheNet v1, OmniPath ligrecextra, Skelly 2018; inferred from the human pair; PMID 12419820
6. Acvr2b (Activin receptor type-2B): listed by Cain 2020, NicheNet v1, OmniPath ligrecextra, Skelly 2018; PMID 27252362
7. Bmpr1b+Bmpr2: listed by CellChatDB v2, LIANA mouse consensus; BMP signalling; secreted signaling; KEGG: mmu04350; PMID 26893264
8. Tgfbr1 (TGF-beta receptor type-1): listed by CellTalkDB, LIANA mouse consensus; PMID 18633140, 23382188
9. Actr2 (Actin-related protein 2): listed by LIANA mouse consensus
10. Acvr1b (Activin receptor type-1B): listed by CellTalkDB; PMID 23382188
11. Acvr1c (Activin receptor type-1C): listed by CellTalkDB; PMID 18633140

Ligand: Bmp15
Protein name: Bone morphogenetic protein 15